N1-(beta-D-ribosyl)adenosine 5'(P1),5''(P2)-cyclic diphosphate (cpd34982) in ModelSEED biochemistry

formula C15H20N5O13P2, charge -1, mass 540.296; SMILES Nc1c2ncn3c2nc[n+]1[C@@H]1O[C@H](COP(=O)([O-])OP(=O)([O-])OC[C@H]2O[C@@H]3[C@H](O)[C@@H]2O)[C@@H](O)[C@H]1O; InChIKey RSEFDAKYCYLNIE-KEOHHSTQSA-M

Synonyms: cyclic ADP-ribose; cyclic adenosine diphosphate ribose

MetaCyc CPD-14880

Formed in:
- H+ + ADPribose => H2O + N1-(beta-D-ribosyl)adenosine 5'(P1),5''(P2)-cyclic diphosphate (rxn46194)
- NAD => Nicotinamide + N1-(beta-D-ribosyl)adenosine 5'(P1),5''(P2)-cyclic diphosphate (rxn47591)
- 3 H+ + Phosphoribosyl-AMP => H2O + N1-(beta-D-ribosyl)adenosine 5'(P1),5''(P2)-cyclic diphosphate (rxn47816)